FAM91A1: innate immunity interactions
Curated in InnateDB. Organism: Homo sapiens.

FAM91A1 interacts with Stat3 (physical association). pull down, epithelial cell, embryonic kidney cell line, PMID 24013128
ZNF397 interacts with FAM91A1 (physical association). anti tag coimmunoprecipitation, epithelial cell, embryonic kidney cell line, PMID 26186194